IL-37 inhibits liver fibrosis
Research Progress on the Role and Mechanism of IL-37 in Liver Diseases. Baoyi Jiang, et al. Semin Liver Dis. 2023 Aug;43(3):NA. PMC10620037, F3

IL-37 inhibits liver fibrosis. Liver injury stimulates lymphocyte infiltration, and macrophages and KCs release proinflammatory and profibrotic cytokines. KCs secrete PDGF and TGF-β. PDGF activates HSCs and regulates collagen synthesis. TGF-β regulates the transition from HSC to MFC, stimulates ECM protein synthesis, and promotes the occurrence of liver fibrosis. TGF-β promotes liver fibrosis via two pathways: (1) TGF-β activates the ALK5-Smad3 pathway to promote PAI-1 expression; (2) TGF-β activates ALK-1 to induce Smad1-mediated differentiation and inhibit Id1 expression. Under normal physiological conditions, after TßR1-mediated COOH-terminal phosphorylation of Smad3, pSmad3C translocates to the nucleus, activates p21 WIF1 gene transcription, and inhibits tumor activity. Under chronic inflammation and liver fibrosis, Smad3 in the cytoplasm undergoes linker phosphorylation, and pSmad3L translocates to the nucleus and activates the transcription of c-Myc gene, enhancing the oncogenic activity of fibers. IL-37 downregulates the c-Myc gene by co-localization with pSmad3L, directly targets the fibrosis pathway, and restricts cytokine release from lymphocytes, macrophages, and KCs to inhibit inflammation and HSC activation. HSC, hepatic stellate cell; MFC, myofibroblast-like cell; TGF, transforming growth factor.

Candidate Homo sapiens genes, from OCR of the figure and alias matching: SMAD3, SMAD1, ID1, TBR1
